Reaction: aldehydo-D-glucose + ATP = D-glucose 6-phosphate + H(+) + ADP
Mass and charge balanced.
Compounds:
- aldehydo-D-glucose (MNXM1364062; chebi:42758), C6H12O6, charge 0, SMILES O=C[C@H](O)[C@@H](O)[C@H](O)[C@H](O)CO
- ATP (MNXM3; chebi:30616), C10H12N5O13P3, charge -4, SMILES NC1=NC=NC2=C1N=CN2[C@@H]1O[C@H](COP(=O)([O-])OP(=O)([O-])OP(=O)([O-])[O-])[C@@H](O)[C@H]1O
- D-glucose 6-phosphate (MNXM1364111; chebi:61548), C6H11O9P, charge -2, SMILES O=P([O-])([O-])OC[C@H]1OC(O)[C@H](O)[C@@H](O)[C@@H]1O
- H(+) (MNXM1; mnx:PROTON), H, charge 1, SMILES [H+]
- ADP (MNXM40333; chebi:456216), C10H12N5O10P2, charge -3, SMILES NC1=NC=NC2=C1N=CN2[C@@H]1O[C@H](COP(=O)([O-])OP(=O)([O-])[O-])[C@@H](O)[C@H]1O

The same reaction in each source database:
- SABIO-RK: ATP + Glucose = ADP + Glucose 6-phosphate

Names: hexokinase; glucokinase; N-acetylglucosamine kinase
EC numbers: 2.7.1.1 (hexokinase); 2.7.1.2 (glucokinase); 2.7.1.59 (N-acetylglucosamine kinase)
Source identifiers: SABIO-RK 6915
MetaNetX MNXR198695
